Organism: Homo sapiens
Source: UniProt keyword, keyword

Members (17):
1. BFSP1, BFSP2, CRYAA, CRYAB, CRYBA1, CRYBA2, CRYBA4, CRYBB1, CRYBB2, CRYBB3, CRYGA, CRYGB, CRYGC, CRYGD, CRYGS, LIM2, MIP

Category: Eye lens protein